Pathway: mycobactin biosynthesis
Organism: Mycobacterium sp. (strain MCS)

Class: Siderophore biosynthesis

Member: Phenyloxazoline synthase MbtB, gene mbtB (Mmcs_3470), UniProt Q1B6A7, EC 6.3.2.-
  Cofactors: pantetheine 4'-phosphate
  Function: Involved in the initial steps of the mycobactin biosynthetic pathway. Putatively couples activated salicylic acid with serine or threonine and cyclizes this precursor to the hydroxyphenyloxazoline ring system present in this class of siderophores (By similarity).
Member: L-lysine N6-monooxygenase MbtG, gene mbtG (Mmcs_3464), UniProt Q1B6B3, EC 1.14.13.59
  L-lysine + NADPH + O2 = N(6)-hydroxy-L-lysine + NADP(+) + H2O [RHEA:23228]
  Cofactors: FAD
  Function: Flavoprotein monooxygenase required for N-hydroxylation of the two acylated lysine residues during mycobactin assembly, thus producing the hydroxamate groups necessary for iron sequestration. Is also able, but less efficiently, to hydroxylate L-lysine (non acylated) in vitro (By similarity).
Member: Lysine N-acyltransferase MbtK, gene mbtK (Mmcs_1721), UniProt Q1BBA4, EC 2.3.1.-
  Function: Acyltransferase required for the direct transfer of medium- to long-chain fatty acyl moieties from a carrier protein (MbtL) on to the epsilon-amino group of lysine residue in the mycobactin core.
Member: Acyl carrier protein MbtL, gene mbtL (Mmcs_1724), UniProt Q1BBA1
  Location: Cytoplasm
  Function: Acyl carrier protein involved in the formation of acyl-S-ACP intermediates within the mycobactin biosynthesis process.
Member: Medium/long-chain-fatty-acid--[acyl-carrier-protein] ligase MbtM, gene mbtM (Mmcs_1723), UniProt Q1BBA2, EC 6.2.1.20, 6.2.1.47
  a long-chain fatty acid + holo-[ACP] + ATP = a long-chain fatty acyl-[ACP] + AMP + diphosphate [RHEA:45588]
  a medium-chain fatty acid + holo-[ACP] + ATP = a medium-chain fatty acyl-[ACP] + AMP + diphosphate [RHEA:50460]
  Function: Activates lipidic moieties required for mycobactin biosynthesis. Converts medium- to long-chain aliphatic fatty acids into acyl adenylate, which is further transferred on to the phosphopantetheine arm of the carrier protein MbtL.
  Evidence for the pathway: by similarity
Member: Acyl-[acyl-carrier-protein] dehydrogenase MbtN, gene mbtN (Mmcs_1722), UniProt Q1BBA3, EC 1.3.99.-
  Cofactors: FAD
  Function: Catalyzes the dehydrogenation at the alpha-beta position of ACP-bound acyl chains. This results in the introduction of a double bond in the lipidic chain, which is further transferred to the epsilon-amino group of lysine residue in the mycobactin core by MbtK (By similarity).
